Candidate Homo sapiens genes, from OCR of the figure and alias matching: H19, DNMT3B, CDK2, CDK6, EZH2, LINC00511, HEY, WNT2, LINC00968, PTEN, MTOR, LINC00668, MYD88, SNHG14

Caption: lncRNA affects drug resistance in breast cancer cells(A) lncRNAs participate in endocrine therapy resistance: lncRNA H19 increases endocrine therapy resistance by promoting autophagy and ERα expression. lncRNA TMPO-AS1 stabilizes the mRNA of ERα-encoding gene ESR1, leading to endocrine resistance. In addition, ROR promotes the degradation of ERK-specific phosphatase DUSP1, thereby enhancing ERK phosphorylation, activating ER signal transduction independent of estrogen, leading to intrinsic resistance to endocrine therapy. Furthermore, UCA1 confers tamoxifen resistance by regulating the EZH2/p21 axis. In contrast, GAS5 negatively regulates endocrine therapy resistance through PTEN/AKT/mTOR signaling. (B) lncRNAs participate in HER2-targeted therapy: lncRNA AFAP1-AS1 promotes the translation of HER2 by binding to AUF1 or is packaged into exosomes, acting on recipient cells to promote resistance to HER2-targeted therapy. AGAP2-AS1 increases H3K27 acetylation in the MyD88 promoter region and activates the NF-κB signaling pathway to resist HER2-targeted therapy. In addition, SNHG14 can inhibit trastuzumab-induced apoptosis by upregulating Bcl2. (C) lncRNAs in breast cancer chemoresistance: the activation of NF-κB mediated by lncRNA BORG can inhibit chemotherapy-induced DNA damage. lncRNA can affect the cell cycle by regulating the cycle-related proteins in breast cancer to participate in chemotherapy resistance, for example, LINC00511, HIF1A-AS2, and AK124454. PTENP1 and LINC00968 regulate breast cancer chemotherapy resistance by activating PIK/AKT and WNT/catenin, respectively. (D) lncRNAs are involved in immunosuppression: LINK-A caused cAMP and PKA-mediated reduction of TRIM71 phosphorylation. The reduction of TRIM71 phosphorylation will enhance the degradation of PLC, leading to downregulation of antigenicity. lncRNA SNHG1 regulates the differentiation of Tregs by regulating the expression of IDO, thereby affecting the immune escape of breast cancer. lncRNA INCR1 regulates tumor interferon signaling. The main transcript of INCR1 binds to HNRNPH1 to block its inhibitory effect on neighboring genes PD-L1 and JAK2, thereby promoting the expression of PD-L1 and JAK2.
Paper: lncRNA and breast cancer: Progress from identifying mechanisms to challenges and opportunities of clinical treatment. Huan Jin, et al. Mol Ther Nucleic Acids. 2021 Sep 3;25:613-637. PMC8463317, F4
Pathway figure: lncRNA and breast cancer: Progress from identifying mechanisms to challenges and opportunities of clinical treatment
